Protein: kin1
Species: Schizosaccharomyces pombe
Database: Gene Ontology annotations (PomBase)
Regulator gene: SPBC4F6.06, MARK/PAR-1 kinase Kin1

Targets (6):
- cdc15 (SPAC20G8.05c), F-BAR domain protein Cdc15: target of protein serine/threonine kinase activity, experiment, PMID 29249658; target of protein serine/threonine kinase activity, direct assay, during or as part of negative regulation of mitotic actomyosin contractile ring assembly, PMID 36749320
- cyk3 (SPAC9G1.06c), cytokinesis protein Cyk3: target of protein serine/threonine kinase activity, experiment, PMID 29249658
- tea4 (SPBC1706.01), tip elongation aberrant protein Tea4: target of protein serine/threonine kinase activity, experiment, PMID 29249658
- kin1 (SPBC4F6.06), MARK/PAR-1 kinase Kin1: target of protein serine/threonine kinase activity, experiment, during or as part of cell growth mode switching, monopolar to bipolar, PMID 29249658
- mod5 (SPBC530.04), Tea1-anchoring protein Mod5: target of protein serine/threonine kinase activity, experiment, PMID 29249658
- pal1 (SPCP1E11.04c), protein Pal1: target of protein serine/threonine kinase activity, experiment, during or as part of positive regulation of protein localization to cell tip, PMID 29249658
